Relebactam (USAN)
KEGG drug D10726
Also called: Relebactam hydrate (JAN)

Properties
* Formula: C12H20N4O6S. H2O
* Exact mass: 366.1209
* Mol weight: 366.39

Efficacy
* Antibacterial, Cell wall biosynthesis inhibitor, beta-Lactamase inhibitor

Targets
* beta-lactamases

Class
* Antibacterial
* DG01479  beta-Lactamase inhibitor

Classification
* Drug groups > Antibacterial > DG01479  beta-Lactamase inhibitor
* Antimicrobials > Antibacterials > Cell wall biosynthesis inhibitor, beta-lactam > beta-Lactamase inhibitor
* Antimicrobials abbreviations > Antibacterials > Cell wall biosynthesis inhibitor, beta-lactam > Beta-lactamase inhibitor

Comment
* Product (mixture): D11621<JP/US>

Cross-references
* CAS: 1174020-13-3
* PubChem: 254741687
